Organism: Homo sapiens

Regulation collected from pathway and interaction resources:
BIRC6+RPS27A complex activates [this gene product] [SIGNOR; PMID 34199813]
BIRC6+UBA52 complex activates [this gene product] [SIGNOR; PMID 34199813]
BIRC6+UBB complex activates [this gene product] [SIGNOR; PMID 34199813]
BIRC6+UBC complex activates [this gene product] [SIGNOR; PMID 34199813]
RPS27A+UBE2A complex activates [this gene product] [SIGNOR; PMID 34199813]
RPS27A+UBE2B complex activates [this gene product] [SIGNOR; PMID 34199813]
RPS27A+UBE2C complex activates [this gene product] [SIGNOR; PMID 34199813]
RPS27A+UBE2D1 complex activates [this gene product] [SIGNOR; PMID 34199813]
RPS27A+UBE2D2 complex activates [this gene product] [SIGNOR; PMID 34199813]
RPS27A+UBE2D3 complex activates [this gene product] [SIGNOR; PMID 34199813]
RPS27A+UBE2D4 complex activates [this gene product] [SIGNOR; PMID 34199813]
RPS27A+UBE2E1 complex activates [this gene product] [SIGNOR; PMID 34199813]
RPS27A+UBE2E2 complex activates [this gene product] [SIGNOR; PMID 34199813]
RPS27A+UBE2E3 complex activates [this gene product] [SIGNOR; PMID 34199813]
RPS27A+UBE2G1 complex activates [this gene product] [SIGNOR; PMID 34199813]
RPS27A+UBE2G2 complex activates [this gene product] [SIGNOR; PMID 34199813]
RPS27A+UBE2H complex activates [this gene product] [SIGNOR; PMID 34199813]
RPS27A+UBE2I complex activates [this gene product] [SIGNOR; PMID 34199813]
RPS27A+UBE2J1 complex activates [this gene product] [SIGNOR; PMID 34199813]
RPS27A+UBE2J2 complex activates [this gene product] [SIGNOR; PMID 34199813]
RPS27A+UBE2K complex activates [this gene product] [SIGNOR; PMID 34199813]
RPS27A+UBE2L3 complex activates [this gene product] [SIGNOR; PMID 34199813]
RPS27A+UBE2L5 complex activates [this gene product] [SIGNOR; PMID 34199813]
RPS27A+UBE2L6 complex activates [this gene product] [SIGNOR; PMID 34199813]
RPS27A+UBE2M complex activates [this gene product] [SIGNOR; PMID 34199813]
RPS27A+UBE2N complex activates [this gene product] [SIGNOR; PMID 34199813]
RPS27A+UBE2NL complex activates [this gene product] [SIGNOR; PMID 34199813]
RPS27A+UBE2Q1 complex activates [this gene product] [SIGNOR; PMID 34199813]
RPS27A+UBE2Q2 complex activates [this gene product] [SIGNOR; PMID 34199813]
RPS27A+UBE2R2 complex activates [this gene product] [SIGNOR; PMID 34199813]
RPS27A+UBE2S complex activates [this gene product] [SIGNOR; PMID 34199813]
RPS27A+UBE2T complex activates [this gene product] [SIGNOR; PMID 34199813]
RPS27A+UBE2U complex activates [this gene product] [SIGNOR; PMID 34199813]
RPS27A+UBE2V1 complex activates [this gene product] [SIGNOR; PMID 34199813]
RPS27A+UBE2V2 complex activates [this gene product] [SIGNOR; PMID 34199813]
RPS27A+UBE2W complex activates [this gene product] [SIGNOR; PMID 34199813]
RPS27A+UBE2Z complex activates [this gene product] [SIGNOR; PMID 34199813]
UBA52+UBE2A complex activates [this gene product] [SIGNOR; PMID 34199813]
UBA52+UBE2B complex activates [this gene product] [SIGNOR; PMID 34199813]
UBA52+UBE2C complex activates [this gene product] [SIGNOR; PMID 34199813]
UBA52+UBE2D1 complex activates [this gene product] [SIGNOR; PMID 34199813]
UBA52+UBE2D2 complex activates [this gene product] [SIGNOR; PMID 34199813]
UBA52+UBE2D3 complex activates [this gene product] [SIGNOR; PMID 34199813]
UBA52+UBE2D4 complex activates [this gene product] [SIGNOR; PMID 34199813]
UBA52+UBE2E1 complex activates [this gene product] [SIGNOR; PMID 34199813]
UBA52+UBE2E2 complex activates [this gene product] [SIGNOR; PMID 34199813]
UBA52+UBE2E3 complex activates [this gene product] [SIGNOR; PMID 34199813]
UBA52+UBE2G1 complex activates [this gene product] [SIGNOR; PMID 34199813]
UBA52+UBE2G2 complex activates [this gene product] [SIGNOR; PMID 34199813]
UBA52+UBE2H complex activates [this gene product] [SIGNOR; PMID 34199813]
UBA52+UBE2I complex activates [this gene product] [SIGNOR; PMID 34199813]
UBA52+UBE2J1 complex activates [this gene product] [SIGNOR; PMID 34199813]
UBA52+UBE2J2 complex activates [this gene product] [SIGNOR; PMID 34199813]
UBA52+UBE2K complex activates [this gene product] [SIGNOR; PMID 34199813]
UBA52+UBE2L3 complex activates [this gene product] [SIGNOR; PMID 34199813]
UBA52+UBE2L5 complex activates [this gene product] [SIGNOR; PMID 34199813]
UBA52+UBE2L6 complex activates [this gene product] [SIGNOR; PMID 34199813]
UBA52+UBE2M complex activates [this gene product] [SIGNOR; PMID 34199813]
UBA52+UBE2N complex activates [this gene product] [SIGNOR; PMID 34199813]
UBA52+UBE2NL complex activates [this gene product] [SIGNOR; PMID 34199813]
UBA52+UBE2Q1 complex activates [this gene product] [SIGNOR; PMID 34199813]
UBA52+UBE2Q2 complex activates [this gene product] [SIGNOR; PMID 34199813]
UBA52+UBE2R2 complex activates [this gene product] [SIGNOR; PMID 34199813]
UBA52+UBE2S complex activates [this gene product] [SIGNOR; PMID 34199813]
UBA52+UBE2T complex activates [this gene product] [SIGNOR; PMID 34199813]
UBA52+UBE2U complex activates [this gene product] [SIGNOR; PMID 34199813]
UBA52+UBE2V1 complex activates [this gene product] [SIGNOR; PMID 34199813]
UBA52+UBE2V2 complex activates [this gene product] [SIGNOR; PMID 34199813]
UBA52+UBE2W complex activates [this gene product] [SIGNOR; PMID 34199813]
UBA52+UBE2Z complex activates [this gene product] [SIGNOR; PMID 34199813]
UBB+UBE2A complex activates [this gene product] [SIGNOR; PMID 34199813]
UBB+UBE2B complex activates [this gene product] [SIGNOR; PMID 34199813]
UBB+UBE2C complex activates [this gene product] [SIGNOR; PMID 34199813]
UBB+UBE2D1 complex activates [this gene product] [SIGNOR; PMID 34199813]
UBB+UBE2D2 complex activates [this gene product] [SIGNOR; PMID 34199813]
UBB+UBE2D3 complex activates [this gene product] [SIGNOR; PMID 34199813]
UBB+UBE2D4 complex activates [this gene product] [SIGNOR; PMID 34199813]
UBB+UBE2E1 complex activates [this gene product] [SIGNOR; PMID 34199813]
UBB+UBE2E2 complex activates [this gene product] [SIGNOR; PMID 34199813]
UBB+UBE2E3 complex activates [this gene product] [SIGNOR; PMID 34199813]
UBB+UBE2G1 complex activates [this gene product] [SIGNOR; PMID 34199813]
UBB+UBE2G2 complex activates [this gene product] [SIGNOR; PMID 34199813]
UBB+UBE2H complex activates [this gene product] [SIGNOR; PMID 34199813]
UBB+UBE2I complex activates [this gene product] [SIGNOR; PMID 34199813]
UBB+UBE2J1 complex activates [this gene product] [SIGNOR; PMID 34199813]
UBB+UBE2J2 complex activates [this gene product] [SIGNOR; PMID 34199813]
UBB+UBE2K complex activates [this gene product] [SIGNOR; PMID 34199813]
UBB+UBE2L3 complex activates [this gene product] [SIGNOR; PMID 34199813]
UBB+UBE2L5 complex activates [this gene product] [SIGNOR; PMID 34199813]
UBB+UBE2L6 complex activates [this gene product] [SIGNOR; PMID 34199813]
UBB+UBE2M complex activates [this gene product] [SIGNOR; PMID 34199813]
UBB+UBE2N complex activates [this gene product] [SIGNOR; PMID 34199813]
UBB+UBE2NL complex activates [this gene product] [SIGNOR; PMID 34199813]
UBB+UBE2Q1 complex activates [this gene product] [SIGNOR; PMID 34199813]
UBB+UBE2Q2 complex activates [this gene product] [SIGNOR; PMID 34199813]
UBB+UBE2R2 complex activates [this gene product] [SIGNOR; PMID 34199813]
UBB+UBE2S complex activates [this gene product] [SIGNOR; PMID 34199813]
UBB+UBE2T complex activates [this gene product] [SIGNOR; PMID 34199813]
UBB+UBE2U complex activates [this gene product] [SIGNOR; PMID 34199813]
UBB+UBE2V1 complex activates [this gene product] [SIGNOR; PMID 34199813]
UBB+UBE2V2 complex activates [this gene product] [SIGNOR; PMID 34199813]
UBB+UBE2W complex activates [this gene product] [SIGNOR; PMID 34199813]
UBB+UBE2Z complex activates [this gene product] [SIGNOR; PMID 34199813]
UBC+UBE2A complex activates [this gene product] [SIGNOR; PMID 34199813]
UBC+UBE2B complex activates [this gene product] [SIGNOR; PMID 34199813]
UBC+UBE2C complex activates [this gene product] [SIGNOR; PMID 34199813]
UBC+UBE2D1 complex activates [this gene product] [SIGNOR; PMID 34199813]
UBC+UBE2D2 complex activates [this gene product] [SIGNOR; PMID 34199813]
UBC+UBE2D3 complex activates [this gene product] [SIGNOR; PMID 34199813]
UBC+UBE2D4 complex activates [this gene product] [SIGNOR; PMID 34199813]
UBC+UBE2E1 complex activates [this gene product] [SIGNOR; PMID 34199813]
UBC+UBE2E2 complex activates [this gene product] [SIGNOR; PMID 34199813]
UBC+UBE2E3 complex activates [this gene product] [SIGNOR; PMID 34199813]
UBC+UBE2G1 complex activates [this gene product] [SIGNOR; PMID 34199813]
UBC+UBE2G2 complex activates [this gene product] [SIGNOR; PMID 34199813]
UBC+UBE2H complex activates [this gene product] [SIGNOR; PMID 34199813]
UBC+UBE2I complex activates [this gene product] [SIGNOR; PMID 34199813]
UBC+UBE2J1 complex activates [this gene product] [SIGNOR; PMID 34199813]
UBC+UBE2J2 complex activates [this gene product] [SIGNOR; PMID 34199813]
UBC+UBE2K complex activates [this gene product] [SIGNOR; PMID 34199813]
UBC+UBE2L3 complex activates [this gene product] [SIGNOR; PMID 34199813]
UBC+UBE2L5 complex activates [this gene product] [SIGNOR; PMID 34199813]
UBC+UBE2L6 complex activates [this gene product] [SIGNOR; PMID 34199813]
UBC+UBE2M complex activates [this gene product] [SIGNOR; PMID 34199813]
UBC+UBE2N complex activates [this gene product] [SIGNOR; PMID 34199813]
UBC+UBE2NL complex activates [this gene product] [SIGNOR; PMID 34199813]
UBC+UBE2Q1 complex activates [this gene product] [SIGNOR; PMID 34199813]
UBC+UBE2Q2 complex activates [this gene product] [SIGNOR; PMID 34199813]
UBC+UBE2R2 complex activates [this gene product] [SIGNOR; PMID 34199813]
UBC+UBE2S complex activates [this gene product] [SIGNOR; PMID 34199813]
UBC+UBE2T complex activates [this gene product] [SIGNOR; PMID 34199813]
UBC+UBE2U complex activates [this gene product] [SIGNOR; PMID 34199813]
UBC+UBE2V1 complex activates [this gene product] [SIGNOR; PMID 34199813]
UBC+UBE2V2 complex activates [this gene product] [SIGNOR; PMID 34199813]
UBC+UBE2W complex activates [this gene product] [SIGNOR; PMID 34199813]
UBC+UBE2Z complex activates [this gene product] [SIGNOR; PMID 34199813]
AR (Androgen receptor) regulates transcription of [this gene product] [HTRIdb; PMID 20610535]
FOXP3 (Forkhead box protein P3) regulates transcription of [this gene product] [HTRIdb; PMID 20554955]
Binding partners, no direction known: ADAM15 [DOMINO, HPRD, SPIKE; PMID 16374509]; PAK2 [DOMINO, HPRD, Lit-BM-17, SPIKE; PMID 16374509]

Intercellular roles and location: intracellular

Target: SH3RF3
Identifier: Q8TEJ3
Protein name: E3 ubiquitin-protein ligase SH3RF3